Working model illustrating the pGhFAD2‐1 involved in regulating cottonseed C18:2 content and seed size
pseudo‐GhFAD2‐1 Is a lncRNA Involved in Regulating Cottonseed Oleic and Linoleic Acid Ratios and Seed Size in Gossypium hirsutum
. Haihong Chen, et al. Plant Biotechnol J. 2025 Nov;23(11). PMC12576472, F9

A working model illustrating the pGhFAD2‐1 involved in regulating cottonseed C18:2 content and seed size. pGhFAD2‐1 interacts with GhHDT1 and GhRPS12, thereby affecting cottonseed C18:2 content and seed size. Over‐expressing pGhFAD2‐1 recruits more GhHDT1, resulting in stronger GhHDT1‐mediated inhibition on GhFAD2‐1 expression at the transcriptional level. Moreover, at the translational level, pGhFAD2‐1 inhibits GhFAD2 protein synthesis by competitively binding to RPS12 with GhFAD2‐1 mRNA, ultimately disrupting C18:2 biosynthesis during cotton seed development. At the same time, more abundant GhHDT1 inhibits the expression of the genes in the ABA synthesis pathway, leading to reduced ABA accumulation and larger seeds. Knocking‐out of pGhFAD2‐1 decreases the level of GhHDT1 binding to the promoter of GhFAD2‐1, resulting in a higher expression of GhFAD2‐1 at the transcriptional level. And, GhFAD2 protein synthesis increases due to the lack of pGhFAD2‐1 to competitively bind to RPS12. The reduced abundance of GhHDT1 also promotes the expression of the genes in the ABA synthesis pathway, leading to increased accumulation of ABA and smaller seeds. GhABA2, abscisic Acid Deficient 2; GhDGAT2, diacylglycerol O‐Acyltransferase 2; GhFAD2‐1, fatty acid desaturase 2; GhHDT1, Histone deacetylase 1; GhNCED9, 9‐cis‐epoxycarotenoid dioxygenase 9; GhPDAT2, diacylglycerol acyltransferase 2; RPS12, 40S Ribosomal Protein S12
